Reaction: L-695,256 + H2O = Substituted beta-amino acid
Not balanced or not checked.

The same reaction in each source database:
- SABIO-RK: H2O + L-695,256 = Substituted beta-amino acid

Names: beta-lactamase
EC numbers: 3.5.2.6 (beta-lactamase)
Source identifiers: SABIO-RK 11535
MetaNetX MNXR130578
